Left side:
- N(6)-(2E)-butenoyl-L-lysyl-[protein]: GENERIC:13707; reactive part N(6)-(E)-but-2-enoyl-L-lysine residue (CHEBI:137954)
- H2O [water]: CHEBI:15377; formula H2O, charge 0; SMILES O
Right side:
- (2E)-2-butenoate [crotonate]: CHEBI:35899; formula C4H5O2, charge -1; SMILES C/C=C/C(=O)[O-]
- L-lysyl-[protein]: GENERIC:9752; reactive part L-lysine residue (CHEBI:29969)
Reaction SMILES (left to right): *N[C@@H](CCCCNC(=O)/C=C/C)C(*)=O.[H]O[H]>>[H]/C(C)=C\C(=O)[O-].*N[C@@H](CCCC[NH3+])C(*)=O
Status: approved, chemically balanced.

Enzymes curated in Swiss-Prot (27 proteins, 10 organisms):
- Fusarium oxysporum f. sp. lycopersici (strain 4287 / CBS 123668 / FGSC 9935 / NRRL 34936) (Fusarium vascular wilt of tomato): SIR5, NAD-dependent protein deacylase SIR5 (A0A0J9UVG7; experimental; PMID:34927582)
- Homo sapiens (Human): HDAC3, Histone deacetylase 3 (O15379; physiological direction left-to-right; experimental; PMID:28497810, PMID:34608293, PMID:35044827); HDAC1, Histone deacetylase 1 (Q13547; physiological direction left-to-right; experimental; PMID:28497810); HDAC2, Histone deacetylase 2 (Q92769; physiological direction left-to-right; experimental; PMID:28497810); HDAC8, Histone deacetylase 8 (Q9BY41; physiological direction left-to-right; experimental; PMID:28497810)
- Mus musculus (Mouse): Hdac1, Histone deacetylase 1 (O09106; physiological direction left-to-right; experimental; PMID:30279482); Hdac3, Histone deacetylase 3 (O88895; physiological direction left-to-right; experimental; PMID:30279482); Hdac2, Histone deacetylase 2 (P70288; physiological direction left-to-right; experimental; PMID:30279482); Hdac8, Histone deacetylase 8 (Q8VH37; physiological direction left-to-right; by similarity)
- Bos taurus (Bovine): HDAC8, Histone deacetylase 8 (Q0VCB2; physiological direction left-to-right; by similarity); HDAC1, Histone deacetylase 1 (Q32PJ8; physiological direction left-to-right; by similarity)
- Danio rerio (Zebrafish) (Brachydanio rerio): hdac8, Histone deacetylase 8 (Q7SXM0; physiological direction left-to-right; by similarity); hdac3, Histone deacetylase 3 (Q803C3; physiological direction left-to-right; by similarity)
- Gallus gallus (Chicken): HDAC1, Histone deacetylase 1 (P56517; physiological direction left-to-right; by similarity); HDAC2, Histone deacetylase 2 (P56519; physiological direction left-to-right; by similarity); HDAC3, Histone deacetylase 3 (P56520; physiological direction left-to-right; by similarity)
- Pongo abelii (Sumatran orangutan) (Pongo pygmaeus abelii): HDAC1, Histone deacetylase 1 (Q5RAG0; physiological direction left-to-right; by similarity); HDAC3, Histone deacetylase 3 (Q5RB76; physiological direction left-to-right; by similarity)
- Rattus norvegicus (Rat): Hdac8, Histone deacetylase 8 (B1WC68; physiological direction left-to-right; by similarity); Hdac1, Histone deacetylase 1 (Q4QQW4; physiological direction left-to-right; by similarity); Hdac3, Histone deacetylase 3 (Q6P6W3; physiological direction left-to-right; by similarity)
- Xenopus laevis (African clawed frog): hdac1-b, Probable histone deacetylase 1-B (O42227; physiological direction left-to-right; by similarity); hdac8, Histone deacetylase 8 (Q6GPA7; physiological direction left-to-right; by similarity); hdac3, Histone deacetylase 3 (Q6IRL9; physiological direction left-to-right; by similarity); hdac1-a, Probable histone deacetylase 1-A (Q91695; physiological direction left-to-right; by similarity)
- Xenopus tropicalis (Western clawed frog) (Silurana tropicalis): hdac8, Histone deacetylase 8 (B1H369; physiological direction left-to-right; by similarity); hdac3, Histone deacetylase 3 (Q28DV3; physiological direction left-to-right; by similarity)

Literature: PMID:29731425, PMID:28497810, PMID:34608293, PMID:30279482

These participants make up RHEA:69172: N(6)-(2E)-butenoyl-L-lysyl-[protein] + H2O = (2E)-2-butenoate + L-lysyl-[protein]
Gene Ontology function: GO:0160008 protein decrotonylase activity
Specific form of: N(6)-acyl-L-lysyl-[protein] + H2O = a carboxylate + L-lysyl-[protein] (RHEA:85139)
